Relations of Homo sapiens GSTK1 in KEGG, through Pathway Commons
These relations were computed from reaction records, so a cited paper may support only one of the underlying steps.

GSTK1 catalyses a step that follows the step catalysed by GLO1; HAGH [PMID 8244977, 8550579, 9380738, 9705753, 9755286, 10409626 and 2 more].
GSTK1 catalyses a step that precedes the step catalysed by GLO1.